Type: protein
Organism: Homo sapiens

Curated causal relations that act on it:
CTTNBP2 (Cortactin-binding protein 2) up-regulates the activity of [this protein] by binding.
  Evidence (PMID 35562389; Homo sapiens, neuron): Synaptopathy, a key feature of autism spectrum disorders (ASD), is likely relevant to the impaired phase separation and/or transition of ASD-linked synaptic proteins. Here, we report that LLPS and zinc-induced liquid-to-gel phase transition regulate the synaptic distribution and protein-protein interaction of cortactin-binding protein 2 (CTTNBP2), an ASD-linked protein. CTTNBP2 forms self-assembled condensates through its C-terminal intrinsically disordered region and facilitates [this protein] co-condensation at dendritic spines.

HOMER (protein family: HOMER1, HOMER2, HOMER3) up-regulates the activity of [this protein] by binding.
  Evidence (PMID 17243894; Homo sapiens, neuron): It has been shown that Homer, a scaffold protein with a single EVH1 domain that binds to Shank, mGluR1, and other postsynaptic proteins (98) (Figure 3), exists as a tetramer, thus allowing it to cross-link several interacting proteins in the PSD

DLGAP1 (DLG-associated protein 1) up-regulates the activity of [this protein] by relocalization.
  Evidence (PMID 28179641; Homo sapiens, neuron): SHANK proteins are 'master' scaffolding proteins that tether and organize intermediate scaffolding proteins. They are located at excitatory synapses, where they are crucial for proper synaptic development and function. SAPAP proteins subsequently bind to the PDZ domain of members of the SHANK protein family. SHANK proteins then bind to the actin cytoskeleton and to Homer protein, which in turn interacts with mGluRs. Through these extended links, PSD95, SAPAP, SHANK and Homer proteins form a quaternary complex that brings together mGluR and NMDAR complexes in the PSD (FIG. 3).

DLGAP2 (DLG-associated protein 2) up-regulates the activity of [this protein] by relocalization.
  Evidence (PMID 28179641; Homo sapiens, neuron): SHANK proteins are 'master' scaffolding proteins that tether and organize intermediate scaffolding proteins. They are located at excitatory synapses, where they are crucial for proper synaptic development and function. SAPAP proteins subsequently bind to the PDZ domain of members of the SHANK protein family. SHANK proteins then bind to the actin cytoskeleton and to Homer protein, which in turn interacts with mGluRs. Through these extended links, PSD95, SAPAP, SHANK and Homer proteins form a quaternary complex that brings together mGluR and NMDAR complexes in the PSD (FIG. 3).

DLGAP3 (DLG-associated protein 3) up-regulates the activity of [this protein] by relocalization.
  Evidence (PMID 28179641; Homo sapiens, neuron): SHANK proteins are 'master' scaffolding proteins that tether and organize intermediate scaffolding proteins. They are located at excitatory synapses, where they are crucial for proper synaptic development and function. SAPAP proteins subsequently bind to the PDZ domain of members of the SHANK protein family. SHANK proteins then bind to the actin cytoskeleton and to Homer protein, which in turn interacts with mGluRs. Through these extended links, PSD95, SAPAP, SHANK and Homer proteins form a quaternary complex that brings together mGluR and NMDAR complexes in the PSD (FIG. 3).

DLGAP4 (DLG-associated protein 4) up-regulates the activity of [this protein] by relocalization.
  Evidence (PMID 28179641; Homo sapiens, neuron): SHANK proteins are 'master' scaffolding proteins that tether and organize intermediate scaffolding proteins. They are located at excitatory synapses, where they are crucial for proper synaptic development and function. SAPAP proteins subsequently bind to the PDZ domain of members of the SHANK protein family. SHANK proteins then bind to the actin cytoskeleton and to Homer protein, which in turn interacts with mGluRs. Through these extended links, PSD95, SAPAP, SHANK and Homer proteins form a quaternary complex that brings together mGluR and NMDAR complexes in the PSD (FIG. 3).

DLGAP5 (DLG-associated protein 5) up-regulates the activity of [this protein] by relocalization.
  Evidence (PMID 28179641; Homo sapiens, neuron): SHANK proteins are 'master' scaffolding proteins that tether and organize intermediate scaffolding proteins. They are located at excitatory synapses, where they are crucial for proper synaptic development and function. SAPAP proteins subsequently bind to the PDZ domain of members of the SHANK protein family. SHANK proteins then bind to the actin cytoskeleton and to Homer protein, which in turn interacts with mGluRs. Through these extended links, PSD95, SAPAP, SHANK and Homer proteins form a quaternary complex that brings together mGluR and NMDAR complexes in the PSD (FIG. 3).

MAPK1 (Mitogen-activated protein kinase 1) down-regulates the activity of [this protein] by phosphorylation.
  Evidence (PMID 30696942; Homo sapiens): Interestingly, we discovered that several kinases in the MEK and ERK2 pathway destabilize [this protein] and that genetic deletion and pharmacological inhibition of ERK2 increases [this protein] abundance in vivo. We also determined that phosphorylation of [this protein] by ERK2 at selective residues promotes its ubiquitination and degradation.

Regulated entity: SHANK3
Identifier: Q9BYB0
Protein name: SH3 and multiple ankyrin repeat domains protein 3